Organism: Escherichia coli K-12 MG1655
EC: 3.1.3.48
Location: Cytoplasmic
General function: Involved in protein tyrosine phosphatase activity
Specific function: Dephosphorylates etk

## Reactions
Protein tyrosine phosphate + Water <=> Protein tyrosine + Phosphate
Protein tyrosine phosphate + Water => protein tyrosine + Inorganic phosphate

## Metabolites
Inorganic phosphate; Water

## Gene Ontology
Function: catalytic activity; hydrolase activity; hydrolase activity, acting on ester bonds; phosphatase activity; phosphoprotein phosphatase activity; phosphoric ester hydrolase activity; protein tyrosine phosphatase activity
Process: cellular metabolic process; dephosphorylation; metabolic process; phosphate metabolic process; phosphorus metabolic process; protein amino acid dephosphorylation

## References
PMID 9278503, PMID 16738553, PMID 8905232, PMID 11090276

Protein: Low molecular weight protein-tyrosine-phosphatase etp (etp, b0982, UniProt P0ACZ2)